Organism: Homo sapiens

## Subunits
Integrin beta-1 (ITGB1, UniProt P05556)
Large neutral amino acids transporter small subunit 2 (SLC7A8, UniProt Q9UHI5). Sodium-independent, high-affinity transport of small and large neutral amino acids such as alanine, serine, threonine, cysteine, phenylalanine, tyrosine, leucine, arginine and tryptophan, when associated with SLC3A2/4F2hc. Acts as an amino acid exchanger. Has higher affinity for L-phenylalanine than LAT1 but lower affinity for glutamine and serine. L-alanine is transported at physiological concentrations. Plays a role in basolateral (re)absorption of neutral amino acids. Involved in the uptake of methylmercury (MeHg) when administered as the L-cysteine or D,L-homocysteine complexes, and hence plays a role in metal ion homeostasis and toxicity. Involved in the cellular activity of small molecular weight nitrosothiols, via the stereoselective transport of L-nitrosocysteine (L-CNSO) across the transmembrane. Plays an essential role in the reabsorption of neutral amino acids from the epithelial cells to the bloodstream in the kidney

Enzyme or complex: LAT2-ITGB1 complex